MNXR204888: reaction in the MetaNetX namespace

Reaction: Gal-GlcNAc-Gal globoside [side 1] = Gal-GlcNAc-Gal globoside [side 2]
Mass and charge balanced. Transport between compartments.
Compounds:
- Gal-GlcNAc-Gal globoside (MNXM1563977; vmhM:galacglcgalgbside_hs), C73H125N4O43*, charge 0, SMILES [*]C(=O)N[C@@H](CO[C@@H]1O[C@H](CO)[C@@H](O[C@@H]2O[C@H](CO)[C@H](O)[C@H](O[C@@H]3O[C@H](CO)[C@@H](O[C@@H]4O[C@H](CO[C@@H]5O[C@H](CO)[C@@H](O[C@@H]6O[C@H](CO)[C@H](O)[C@H](O)[C@H]6O)[C@H](O)[C@H]5NC(C)=O)[C@H](O)[C@H](O[C@@H]5O[C@H](CO)[C@@H](O[C@@H]6O[C@H](CO)[C@H](O)[C@H](O)[C@H]6O)[C@H](O)[C@H]5NC(C)=O)[C@H]4O)[C@H](O)[C@H]3NC(C)=O)[C@H]2O)[C@H](O)[C@H]1O)[C@H](O)/C=C/CCCCCCCCCCCCC

The same reaction in each source database:
- VMH GALACGLCGALGBSIDEte: Gal-GlcNAc-Gal globoside [cytosol] => Gal-GlcNAc-Gal globoside [extracellular]
- VMH GALACGLCGALGBSIDEtg: Gal-GlcNAc-Gal globoside [cytosol] => Gal-GlcNAc-Gal globoside [Golgi]
